Methylglyoxal degradation in Nostoc sp. (strain PCC 7120 / SAG 25.82 / UTEX 2576)

Class: Secondary metabolite metabolism

Sub-pathway: (R)-lactate from methylglyoxal
Step 2 of 2: Hydroxyacylglutathione hydrolase, gene gloB (all0580), UniProt Q8YZ99, EC 3.1.2.6
  an S-(2-hydroxyacyl)glutathione + H2O = a 2-hydroxy carboxylate + glutathione + H(+) [RHEA:21864]
  Cofactors: Zn(2+)
  Function: Thiolesterase that catalyzes the hydrolysis of S-D-lactoyl-glutathione to form glutathione and D-lactic acid.
  Evidence for the pathway: by sequence model
